A KEGG ortholog group

## Pathways
  Exopolysaccharide biosynthesis (map00543)

The ortholog described above: exopolysaccharide biosynthesis glucuronosyltransferase PssD
KEGG ortholog K25903
Symbol: pssD

## Cross-references
  COG: COG0707

## References
  Guerreiro N et al. Elevated levels of synthesis of over 20 proteins results after mutation of the Rhizobium leguminosarum exopolysaccharide synthesis gene pssA. J Bacteriol 182:4521-32 (2000) PMID:10913086
